NAD(+) biosynthesis in Halobacterium salinarum (strain ATCC 700922 / JCM 11081 / NRC-1) (Halobacterium halobium)

Class: Cofactor biosynthesis

Sub-pathway: NAD(+) from deamido-NAD(+) (ammonia route)
Step 1 of 1: NH(3)-dependent NAD(+) synthetase, gene nadE (VNG_2031G), UniProt Q9HNM7, EC 6.3.1.5
  deamido-NAD(+) + NH4(+) + ATP = AMP + diphosphate + NAD(+) + H(+) [RHEA:21188]
  Evidence for the pathway: by sequence model

Sub-pathway: NAD(+) from nicotinamide D-ribonucleotide
Step 1 of 1: Nicotinamide-nucleotide adenylyltransferase, gene VNG_0301C, UniProt Q9HSC4, EC 2.7.7.1
  beta-nicotinamide D-ribonucleotide + ATP + H(+) = diphosphate + NAD(+) [RHEA:21360]
  Location: Cytoplasm
  Evidence for the pathway: by sequence model

Sub-pathway: iminoaspartate from L-aspartate (oxidase route)
Step 1 of 1: L-aspartate oxidase, gene nadB (VNG_1883G), UniProt Q9HNZ0, EC 1.4.3.16
  L-aspartate + O2 => iminosuccinate + H2O2 [RHEA:25876]
  Cofactors: FAD
  Location: Cytoplasm
  Function: Catalyzes the oxidation of L-aspartate to iminoaspartate, the first step in the de novo biosynthesis of NAD(+).
  Evidence for the pathway: by similarity

Sub-pathway: quinolinate from iminoaspartate
Step 1 of 1: Quinolinate synthase, gene nadA (VNG_1882G), UniProt Q9HNZ1, EC 2.5.1.72
  iminosuccinate + dihydroxyacetone phosphate => quinolinate + phosphate + 2 H2O + H(+) [RHEA:25888]
  Cofactors: [4Fe-4S] cluster
  Location: Cytoplasm
  Evidence for the pathway: by sequence model
